MNXR147512: dextrin 6-alpha-D-glucanohydrolase

Reaction: alpha-D-glucose (MNXM1105027) + Amylose (MNXM727735) = Starch (MNXM725902) + H2O (WATER)
Mass and charge balanced.
EC numbers: 3.2.1.33 (amylo-alpha-1,6-glucosidase)

The same reaction in each source database:
- KEGG R02109 (dextrin 6-alpha-D-glucanohydrolase): Starch + H2O <=> Amylose + alpha-D-Glucose
